MNXR171147: reaction in the MetaNetX namespace

Reaction: acetate + NADP(+) + (+)-vincadifformine = NADPH + dihydroprecondylocarpine acetate
Mass and charge balanced.

The same reaction in each source database:
- Rhea 58588: dihydroprecondylocarpine acetate + NADPH = (+)-vincadifformine + acetate + NADP(+)
